Curated chemical-gene interactions, Comparative Toxicogenomics Database
Organism: Bos taurus

The compound results in decreased activity of protein:
- PARP1 (PMID 17072025)

Interactions in context:
- [LPO protein co-treated with Hydrogen Peroxide] results in increased metabolism of the compound (PMID 15606142)

Compound: 2-amino-3-methylimidazo(4,5-f)quinoline (MeSH C029216)
